a ganglioside Ac-O-7-GD2 = a ganglioside Ac-O-8-GD2
Rhea reaction RHEA:79643

Participants:
- a ganglioside Ac-O-7-GD2 [N-acetyl-β-D-galactosaminyl-(1→4)-[α-N-acetyl-7-O-acetylneuraminosyl-(2→8)-α-N-acetylneuraminosyl-(2→3)]-β-D-galactosyl-(1→4)-β-D-glucosyl-(1↔1)-ceramide(2−)]: CHEBI:230515; formula C48H74N4O35R2, charge -2; SMILES [1*][C@@H](O)[C@H](CO[C@@H]1O[C@H](CO)[C@@H](O[C@@H]2O[C@H](CO)[C@H](O[C@@H]3O[C@H](CO)[C@H](O)[C@H](O)[C@H]3NC(C)=O)[C@H](O[C@]3(C(=O)[O-])C[C@H](O)[C@@H](NC(C)=O)[C@H]([C@H](O)[C@@H](CO)O[C@]4(C(=O)[O-])C[C@H](O)[C@@H](NC(C)=O)[C@H]([C@H](OC(C)=O)[C@H](O)CO)O4)O3)[C@H]2O)[C@H](O)[C@H]1O)NC([2*])=O
- a ganglioside Ac-O-8-GD2 [N-acetyl-β-D-galactosaminyl-(1→4)-[α-N-acetyl-8-O-acetylneuraminosyl-(2→8)-α-N-acetylneuraminosyl-(2→3)]-β-D-galactosyl-(1→4)-β-D-glucosyl-(1↔1)-ceramide(2−)]: CHEBI:230516; formula C48H74N4O35R2, charge -2; SMILES [1*][C@@H](O)[C@H](CO[C@@H]1O[C@H](CO)[C@@H](O[C@@H]2O[C@H](CO)[C@H](O[C@@H]3O[C@H](CO)[C@H](O)[C@H](O)[C@H]3NC(C)=O)[C@H](O[C@]3(C(=O)[O-])C[C@H](O)[C@@H](NC(C)=O)[C@H]([C@H](O)[C@@H](CO)O[C@]4(C(=O)[O-])C[C@H](O)[C@@H](NC(C)=O)[C@H]([C@H](O)[C@@H](CO)OC(C)=O)O4)O3)[C@H]2O)[C@H](O)[C@H]1O)NC([2*])=O
Reaction SMILES (left to right): [1*][C@@H](O)[C@H](CO[C@@H]1O[C@H](CO)[C@@H](O[C@@H]2O[C@H](CO)[C@H](O[C@@H]3O[C@H](CO)[C@H](O)[C@H](O)[C@H]3NC(C)=O)[C@H](O[C@]3(C(=O)[O-])C[C@H](O)[C@@H](NC(C)=O)[C@]([H])([C@H](O)[C@@H](CO)O[C@]4(C(=O)[O-])C[C@H](O)[C@@H](NC(C)=O)[C@]([H])([C@H](OC(C)=O)[C@H](O)CO)O4)O3)[C@H]2O)[C@H](O)[C@H]1O)NC([2*])=O>>[1*][C@@H](O)[C@H](CO[C@@H]1O[C@H](CO)[C@@H](O[C@@H]2O[C@H](CO)[C@H](O[C@@H]3O[C@H](CO)[C@H](O)[C@H](O)[C@H]3NC(C)=O)[C@H](O[C@]3(C(=O)[O-])C[C@H](O)[C@@H](NC(C)=O)[C@]([H])([C@H](O)[C@@H](CO)O[C@]4(C(=O)[O-])C[C@H](O)[C@@H](NC(C)=O)[C@]([H])([C@H](O)[C@@H](CO)OC(C)=O)O4)O3)[C@H]2O)[C@H](O)[C@H]1O)NC([2*])=O
Status: preliminary, chemically balanced.
Comment: This reaction can occur spontaneously
General form of 1 reaction(s):
- a ganglioside Ac-O-7-GD2(d18:1(4E)) = a ganglioside Ac-O-8-GD2(d18:1(4E)) (RHEA:79715)
